Kinetic measurements of one enzymatic reaction
Fusobacterium mortiferum: beta-fructofuranosidase (EC 3.2.1.26).
  forward direction; rate law Michaelis-Menten; pH 7, 22 °C; Km(Sucrose 6-phosphate) 0.00028 M, Vmax 0.0045 mol s^-1 g^-1
Klebsiella pneumoniae: beta-fructofuranosidase (EC 3.2.1.26), scrB (P27217). Source: Metabolism of sucrose and its five linkage-isomeric alpha-D-glucosyl-D-fructoses by Klebsiella pneumoniae. Participation and properties of sucrose-6-phosphate hydrolase and phospho-alpha-glucosidase (PMID 11473129).
  forward direction; recombinant; pH 7.5; Km(Sucrose 6-phosphate) 8.53e-05 ± 1.51e-05 M, Vmax 0.0006733 ± 3.833e-05 mol s^-1 g^-1
Lactococcus lactis subsp. lactis: beta-fructofuranosidase (EC 3.2.1.26), scrB (Q04937). Source: Uptake and metabolism of sucrose by Streptococcus lactis (PMID 6267012).
  forward direction; rate law Michaelis-Menten; pH 7.1, 22 °C; Km(Sucrose 6-phosphate) 0.0001 to 0.00011 M, Vmax 0.000155 to 0.0001717 mol s^-1 g^-1, concentration(Sucrose 6-phosphate) 0 to 0.002 M
  forward direction; inhibited by Sucrose; rate law Competitive inhibition; pH 7.1, 22 °C; Ki(Sucrose) 0.012 M, concentration(Sucrose) 0.1 M, concentration(Sucrose 6-phosphate) 0.0001 to 0.0015 M
Streptococcus mutans: beta-fructofuranosidase (EC 3.2.1.26), scrB (P13522). Source: Initial characterization of sucrose-6-phosphate hydrolase from Streptococcus mutans and its apparent identity with intracellular invertase (PMID 224874).
  forward direction; rate law Michaelis-Menten; pH 7.1, 22 °C; Km(Sucrose 6-phosphate) 0.00021 ± 2e-05 M, Vmax 0.000426 katal g^-1, concentration(Sucrose 6-phosphate) 0 to 0.002 M
  forward direction; inhibited by Sucrose; rate law Competitive inhibition; pH 7.1, 22 °C; Ki(Sucrose) 0.00812 ± 0.0031 M, concentration(Sucrose) 0.1 M, concentration(Sucrose 6-phosphate) 0.0001 to 0.0015 M

Reaction: H2O + Sucrose 6-phosphate <-> alpha-D-Glucose 6-phosphate + beta-D-Fructose (SABIO-RK)